ZNF425: pathway-derived functional interactions
Reactome functional interaction network. Organism: Homo sapiens.

ZNF425 is acted on by [expression control] CTCF, CTCFL, ELF1.